Organism: Escherichia coli K-12 MG1655
Location: Periplasm (Potential)
General function: Involved in transporter activity
Specific function: Part of the ABC transporter complex gsiABCD involved in glutathione import

Metabolites
Adenosine triphosphate; ADP; Glutathione; Hydrogen ion; Phosphate; Water

Gene Ontology
Function: transporter activity
Process: establishment of localization; transport

References
PMID 14649299, PMID 9278503, PMID 10493123, PMID 16738553, PMID 8905232, PMID 16109926

Protein: Glutathione-binding protein gsiB (gsiB, b0830, UniProt P75797)